Metabolic pathway map of altered metabolites in (A) leaves and (B) roots of arabidopsis seedlings upon endosidin-7 treatment
NMR spectroscopy analysis reveals differential metabolic responses in arabidopsis roots and leaves treated with a cytokinesis inhibitor. Thomas E. Wilkop, et al. PLoS One. 2020;15(11):e0241627. PMC7647083, Fig 3

Metabolic pathway map of altered metabolites in (A) leaves and (B) roots of arabidopsis seedlings upon endosidin-7 treatment. Backbone pathways are adapted from KEGG (genome.jp/kegg). Each solid arrow indicates one enzymatic step, and each dashed arrow indicates multiple enzymatic steps. Red arrows represent callose synthase and β-1,3-glucanase pathways, respectively. Grey rounded rectangles denote major pathways with multiple steps. Compounds in grey were not detected in the analysis, while dashed arrows with double cross lines indicate metabolic steps not previously reported in plants. Compounds in orange exhibited a significant increase; compounds in blue indicate a significant decrease, and compounds in black indicate no significant change upon endosidin-7 treatment (significant criteria p < 0.05 in multivariate analysis, with exceptions and details indicated in ). Chlorophyll change is inferred from the analysis of and denoted by *.
